MIRLET7F2 (microRNA let-7f-2)
Signalling relations curated in SPIKE. Organism: Homo sapiens.

Member of: let-7 (family)